FAU
Organism: Homo sapiens
Identifier: P62861
Protein name: Ubiquitin-like FUBI-ribosomal protein eS30 fusion protein

Regulation collected from pathway and interaction resources:
- MAP3K14 (Mitogen-activated protein kinase kinase kinase 14) acts on FAU [PhosphoPoint, SPIKE; PMID 14743216, 17145710]
- RET (Proto-oncogene tyrosine-protein kinase receptor Ret) acts on FAU [PhosphoPoint, SPIKE; PMID 15677445]
- Small molecules without a cited paper, each acts on FAU: 3062316, 5328940 [CancerDrugsDB]
- Binding partners, no direction known: COPS6 [HPRD, SPIKE; PMID 16169070]

Intercellular roles and location: ecm, intracellular